TYROBP causal network in microglia
Organism: Homo sapiens. WikiPathways WP3945.
This pathway was inferred from Mus musculus pathway "TYROBP Causal Network", WP3625 revision 85694 with a 96.0% conversion rate.
Classified as: microglial cell; Alzheimer's disease pathway; innate immune response pathway; Alzheimer's disease

The direct and indirect causal inputs upstream and downstream of Tyrobp in microglial cells.


Proteins on this pathway have targeted assays available via the CPTAC Assay Portal.

Interactions:
- TCIRG1 leads to PPP1R18
- PPP1R18 leads to HLX
- HLX leads to TYROBP
- TYROBP leads to ITGAM
- TYROBP leads to GPX1
- TYROBP leads to PYCARD
- TYROBP leads to CXCL16
- TYROBP leads to ADAP2
- ITGAM leads to SAMSN1
- ITGAM leads to PLEK
- SAMSN1 leads to C3
- C3 leads to SLC7A7
- C3 leads to NCF2
- C3 leads to GAPT
- C3 leads to CD37
- SLC7A7 leads to GIMAP2
- SLC7A7 leads to RNASE6
- SLC7A7 leads to HCLS1
- SLC7A7 leads to IL10RA
- GIMAP2 leads to KCNE3
- GIMAP2 leads to SFT2D2
- RNASE6 leads to IL18
- IL18 leads to MAF
- IL18 leads to LHFPL2
- IL10RA leads to TNFRSF1B
- IL10RA leads to RGS1
- CD37 leads to SH2B3
- CD37 leads to CYTL1
- PLEK leads to IGSF6
- IGSF6 leads to TGFBR1
- IGSF6 leads to GAL3ST4
- PYCARD leads to CD4
- PYCARD leads to NRROS
- PYCARD leads to LYL1
- PYCARD leads to LGALS9C
- CD4 leads to LOXL3
- LOXL3 leads to CD84
- CD84 leads to ITGAX
- CXCL16 leads to NPC2
- NPC2 leads to DPYD
- NPC2 leads to IL13RA1
- IL13RA1 leads to STAT5A
- IL13RA1 leads to CAPG
- IL13RA1 leads to ABCC4
- STAT5A leads to ELF4
- STAT5A leads to RPS6KA1
- ELF4 leads to RUNX3
- ELF4 leads to ZFP36L2
- ELF4 leads to CREB3L2
- RPS6KA1 leads to SPP1
- ADAP2 leads to FKBP15
- ADAP2 leads to TMEM106A
- SLC1A5 leads to PPP1R18
- RBM47 leads to BIN2
- BIN2 leads to ITGB2
- ITGB2 leads to TYROBP
- APBB1IP leads to BIN2
- C1QC leads to ITGB2
- NCKAP1L leads to TYROBP

Genes and proteins (60): GIMAP2, TCIRG1, DPYD, SAMSN1, IL13RA1, GPX1, LGALS9C, ITGAM, BIN2, PPP1R18, IGSF6, PYCARD, NCKAP1L, SLC1A5, FKBP15, NPC2, CXCL16, TYROBP, HLX, CD4, ABCC4, SLC7A7, RBM47, APBB1IP, C1QC, ITGB2, ADAP2, TMEM106A, CAPG, STAT5A, ELF4, RPS6KA1, SPP1, CREB3L2, ZFP36L2, RUNX3, PLEK, NRROS, LYL1, LOXL3, C3, NCF2, GAPT, CD37, TGFBR1, GAL3ST4, CD84, ITGAX, RNASE6, HCLS1, IL10RA, SH2B3, CYTL1, TNFRSF1B, RGS1, IL18, KCNE3, SFT2D2, MAF, LHFPL2

References:
- Zhang B et al. (2013) Integrated systems approach identifies genetic nodes and networks in late-onset Alzheimer's disease. Cell. PMID 23622250